Transferred to 2.4.1.87
EC 2.4.1.151
Class: Transferases > Glycosyltransferases > Hexosyltransferases

## Comment
  Transferred entry: N-acetyllactosaminide alpha-1,3-galactosyltransferase. Now EC 2.4.1.87, N-acetyllactosaminide 3-alpha-galactosyltransferase

## History
  EC 2.4.1.151 created 1984, deleted 2002
